SynGO synapse annotation of Stxbp5l
GO-CAM causal activity model. Organism: Mus musculus.
Rationale: The authors of the study generate tomosyn-2 KO mice and study their motor performance and synaptic activity at neuromuscular junctions. Geerts et al monitor increased in spontaneous acetylcholine release at diaphragm NMJs of KO animals by means of ex vivo electrophysiology (miniature endplate potentials, MEPPs). In addition, paired pulse facilitation is reduced at physiological stimulation rate (endplate potential decrease) (fig. 3). From these observations, the authors conclude that tomosyn-2 inhibits basal acetylcholine release and suggest that tomosyn inhibits vesicular release propensity, which is an intrinsic property of the vesicular fusion machinery. However, further investigation is required in order to prove the molecular mechanisms by which tomosyn-2 inhibits vesicular fusion.. Experimental description: Materials and methods Animals A tomosyn-2 knock-in targeting vector (Tom2lox) was constructed by flanking exon 2 (Genbank accession number AY542329) with loxP sites (online resource supplementary Fig. 1). Homologously targeted Tom2lox embryonic stem cells derived from a C57Bl/6 background were injected into wild-type blastocysts and implanted into pseudopreg- nant females. Chimers were mated with inbred C57Bl/6 mice (Caliper Life Sciences). Tom2KO mice were obtained by mating C57Bl/6 Tom2lox mice with a C57Bl/6 CMV Cre deleter strain (gift from R.J. Pasterkamp) recombining the loxP sites.
Gene products: Stxbp5l

Annotated activities:
1. activity of Stxbp5l [PMID 24744148]
   part of: regulation of synaptic vesicle exocytosis (occurs in neuromuscular junction) [PMID 24744148]